Regulon: YjdR regulon
Species: Streptococcus equi subsp. zooepidemicus MGCS10565
Database: RegPrecise 3
Biological process: Multidrug resistance
Regulator family: MarR
Regulator locus tag: Sez_0219
Regulog: YjdR - Streptococcaceae
Regulator type: Transcription factor
Size: 1 genes in 1 operons
Method: comparative genomics reconstruction; positions are relative to the first gene's start codon

Regulated operons:
Operon yjdR
  Sites: ATAGTTCCCAAGAGAACTAA at -52 (score 6.3); ATGGTTATCATGAGAACTAA at -31 (score 6.1)
  yjdR (Sez_0219): Predicted multidrug resistance transcriptional regulator, MarR family
